Reaction: D-Glyceraldehyde 3-phosphate + Phosphate + NAD+ <-> Glycerate 1,3-bisphosphate + NADH + H+ (SABIO-RK) (part 1 of 2)

Aspergillus nidulans: glyceraldehyde-3-phosphate dehydrogenase (phosphorylating) (EC 1.2.1.12), gpdA (P20445). Source: Nudix hydrolase controls nucleotides and glycolytic mechanisms in hypoxic Aspergillus nidulans (PMID 24018665).
  - D-Glyceraldehyde 3-phosphate + Phosphate + NAD+ => NADH + Glycerate 1,3-bisphosphate + H+; recombinant; pH 7.5, 30 °C; concentration(NAD+) 0.000125 M, concentration(D-Glyceraldehyde 3-phosphate) 0 to 0.002 M, kcat 65 s^-1, Km(D-Glyceraldehyde 3-phosphate) 0.00016 ± 2.3e-05 M
  - D-Glyceraldehyde 3-phosphate + NAD+ + Phosphate => H+ + NADH + Glycerate 1,3-bisphosphate; recombinant; pH 7.5, 30 °C; kcat 78.33 s^-1, Km(NAD+) 6.9e-05 ± 1e-05 M, concentration(NAD+) 5e-05 to 0.005 M, concentration(D-Glyceraldehyde 3-phosphate) 0.0003 M
  - Phosphate + D-Glyceraldehyde 3-phosphate + NAD+ => H+ + NADH + Glycerate 1,3-bisphosphate; rate law Competitive product inhibition; recombinant; pH 7.5, 30 °C; concentration(NADH) 0 to 0.0005 M, concentration(NAD+) 5e-05 to 0.005 M, concentration(D-Glyceraldehyde 3-phosphate) 0.002 M, Ki(NADH) 3.4e-05 M
  - D-Glyceraldehyde 3-phosphate + Phosphate + NAD+ => H+ + NADH + Glycerate 1,3-bisphosphate; inhibited by ADPribose; rate law Competitive inhibition; recombinant; pH 7.5, 30 °C; concentration(NAD+) 5e-05 to 0.005 M, concentration(D-Glyceraldehyde 3-phosphate) 0.002 M, concentration(ADPribose) 0 to 0.0005 M, Ki(ADPribose) 5.5e-05 M
Entamoeba histolytica: glyceraldehyde-3-phosphate dehydrogenase (phosphorylating) (EC 1.2.1.12).
  - Phosphate + NAD+ + D-Glyceraldehyde 3-phosphate => H+ + Glycerate 1,3-bisphosphate + NADH; rate law Michaelis-Menten; recombinant; pH 7, 37 °C; Vmax 0.0006 ± 0.00015 mol s^-1 g^-1, kcat/Km(Glycerate 1,3-bisphosphate) 9.4e-06 M^-1 s^-1, Km(Glycerate 1,3-bisphosphate) 1e-05 M, kcat 94 s^-1
  - D-Glyceraldehyde 3-phosphate + Phosphate + NAD+ => Glycerate 1,3-bisphosphate + NADH + H+; rate law Michaelis-Menten; recombinant; pH 6, 37 °C; Km(Glycerate 1,3-bisphosphate) 1.6e-05 M, kcat 104 s^-1, kcat/Km(Glycerate 1,3-bisphosphate) 6.5 M^-1 s^-1, Vmax 0.0006667 ± 0.0003 mol s^-1 g^-1
Escherichia coli: glyceraldehyde-3-phosphate dehydrogenase (phosphorylating) (EC 1.2.1.12), gapA (P0A9B2). Source: Engineered glycolytic glyceraldehyde-3-phosphate dehydrogenase binds the anti conformation of NAD+ nicotinamide but does not experience A-specific hydride transfer (PMID 10190977).
  - D-Glyceraldehyde 3-phosphate + Phosphate + NAD+ => Glycerate 1,3-bisphosphate + H+ + NADH; recombinant; pH 8.9, 22 °C; Km(NAD+) 4.5e-05 ± 4e-06 M, Km(Phosphate) 0.00053 ± 0.00011 M, kcat 268 ± 6 s^-1, Km(D-Glyceraldehyde 3-phosphate) 0.00089 ± 0.00017 M
  - Phosphate + D-Glyceraldehyde 3-phosphate + NAD+ => Glycerate 1,3-bisphosphate + NADH + H+; Km(D-Glyceraldehyde 3-phosphate) 0.00042 ± 0.00011 M, Km(NAD+) 0.00019 ± 2e-05 M, kcat 4.9 ± 0.5 s^-1, Km(Phosphate) 0.02 ± 0.0044 M
  - D-Glyceraldehyde 3-phosphate + Phosphate + NAD+ => H+ + NADH + Glycerate 1,3-bisphosphate; Km(NAD+) 5e-05 ± 6e-06 M, Km(D-Glyceraldehyde 3-phosphate) 0.00088 ± 0.00014 M, Km(Phosphate) 0.0048 ± 0.00118 M, kcat 65 ± 2 s^-1
  - D-Glyceraldehyde 3-phosphate + NAD+ + Phosphate => NADH + Glycerate 1,3-bisphosphate + H+; Km(NAD+) 0.00019 ± 4e-05 M, Km(Phosphate) 0.0351 ± 0.011 M, Km(D-Glyceraldehyde 3-phosphate) 0.00205 ± 0.00053 M, kcat 30 ± 2 s^-1
  - NAD+ + Phosphate + D-Glyceraldehyde 3-phosphate => NADH + Glycerate 1,3-bisphosphate + H+; kcat 0.03 ± 0.002 s^-1, Km(D-Glyceraldehyde 3-phosphate) 0.00029 ± 0.00014 M, Km(NAD+) 5.8e-05 ± 7e-06 M, Km(Phosphate) 0.0069 ± 0.0028 M
Escherichia coli: glyceraldehyde-3-phosphate dehydrogenase (phosphorylating) (EC 1.2.1.12), gapA (P0A9B2). Source: Interaction between D-glyceraldehyde-3-phosphate dehydrogenase and 3-phosphoglycerate kinase and its functional consequences (PMID 1544404).
  - Glycerate 1,3-bisphosphate + NADH + H+ => NAD+ + Phosphate + D-Glyceraldehyde 3-phosphate; cofactor Mg2+; pH 7.6, 22 °C; Km(Glycerate 1,3-bisphosphate) 1.9e-05 M, concentration(Mg2+) 0.007 M, concentration(NADH) 0.0005 M, concentration(unknown compound) 8e-06 to 8e-05 M
Escherichia coli: glyceraldehyde-3-phosphate dehydrogenase (phosphorylating) (EC 1.2.1.12), epd (P0A9B6). Source: Comparative enzymatic properties of GapB-encoded erythrose-4-phosphate dehydrogenase of Escherichia coli and phosphorylating glyceraldehyde-3-phosphate dehydrogenase (PMID 9182530).
  - NAD+ + Phosphate + D-Glyceraldehyde 3-phosphate => Glycerate 1,3-bisphosphate + H+ + NADH; rate law Michaelis-Menten; recombinant; pH 8.9, 25 °C; kcat 0.12 ± 0.04 s^-1, Km(D-Glyceraldehyde 3-phosphate) 0.0011 ± 0.0005 M
  - NAD+ + D-Glyceraldehyde 3-phosphate + Phosphate => H+ + NADH + Glycerate 1,3-bisphosphate; rate law Michaelis-Menten; recombinant; pH 8.9, 25 °C; Km(NAD+) 0.0009 ± 0.0002 M, kcat 0.12 ± 0.04 s^-1
  - D-Glyceraldehyde 3-phosphate + NAD+ + Phosphate => Glycerate 1,3-bisphosphate + H+ + NADH; kcat 0.1 ± 0.05 s^-1, Km(D-Glyceraldehyde 3-phosphate) 0.0018 ± 0.0002 M
  - D-Glyceraldehyde 3-phosphate + NAD+ + Phosphate => NADH + H+ + Glycerate 1,3-bisphosphate; Km(NAD+) 0.0011 ± 0.0002 M, kcat 0.1 ± 0.05 s^-1
  - Phosphate + NAD+ + D-Glyceraldehyde 3-phosphate => Glycerate 1,3-bisphosphate + NADH + H+; Km(D-Glyceraldehyde 3-phosphate) 0.003 ± 0.001 M, kcat 0.003 ± 0.0006 s^-1
  - Phosphate + D-Glyceraldehyde 3-phosphate + NAD+ => NADH + Glycerate 1,3-bisphosphate + H+; Km(NAD+) 0.00073 ± 4e-05 M, kcat 0.003 ± 0.0006 s^-1
  - D-Glyceraldehyde 3-phosphate + Phosphate + NAD+ => H+ + NADH + Glycerate 1,3-bisphosphate; kcat 0.11 ± 0.03 s^-1, Km(D-Glyceraldehyde 3-phosphate) 0.001 ± 0.0004 M
  - NAD+ + D-Glyceraldehyde 3-phosphate + Phosphate => Glycerate 1,3-bisphosphate + NADH + H+; Km(NAD+) 0.001 ± 0.0002 M, kcat 0.11 ± 0.03 s^-1
  - D-Glyceraldehyde 3-phosphate + Phosphate + NAD+ => H+ + NADH + Glycerate 1,3-bisphosphate; kcat 0.035 ± 0.003 s^-1, Km(D-Glyceraldehyde 3-phosphate) 0.00041 ± 8e-05 M
  - Phosphate + NAD+ + D-Glyceraldehyde 3-phosphate => Glycerate 1,3-bisphosphate + NADH + H+; kcat 0.035 ± 0.003 s^-1, Km(NAD+) 0.001 ± 0.0001 M
  - Phosphate + D-Glyceraldehyde 3-phosphate + NAD+ => Glycerate 1,3-bisphosphate + H+ + NADH; Km(D-Glyceraldehyde 3-phosphate) 0.0003 ± 0.0001 M, kcat 0.02 ± 0.003 s^-1
  - D-Glyceraldehyde 3-phosphate + NAD+ + Phosphate => Glycerate 1,3-bisphosphate + NADH + H+; Km(NAD+) 0.0022 ± 0.0007 M, kcat 0.02 ± 0.003 s^-1
  - Glycerate 1,3-bisphosphate + NADH + H+ => NAD+ + Phosphate + D-Glyceraldehyde 3-phosphate; rate law Michaelis-Menten; recombinant; pH 7, 25 °C; kcat 0.074 s^-1, Km(Glycerate 1,3-bisphosphate) 8e-05 M
  - NADH + Glycerate 1,3-bisphosphate + H+ => D-Glyceraldehyde 3-phosphate + NAD+ + Phosphate; rate law Michaelis-Menten; recombinant; pH 7, 25 °C; Km(NADH) 5e-05 M, kcat 0.074 s^-1
Geobacillus stearothermophilus: glyceraldehyde-3-phosphate dehydrogenase (phosphorylating) (EC 1.2.1.12), gap (P00362). Source: The cytosolic and glycosomal glyceraldehyde-3-phosphate dehydrogenase from Trypanosoma brucei. Kinetic properties and comparison with homologous enzymes (PMID 2040304).
  - Phosphate + NAD+ + D-Glyceraldehyde 3-phosphate => Glycerate 1,3-bisphosphate + H+ + NADH; pH 7.6, 25 °C; concentration(D-Glyceraldehyde 3-phosphate) 0 to 0.00078 M, concentration(NAD+) 0 to 0.002 M, Vmax 0.00375 ± 0.0001 katal g^-1, concentration(Phosphate) 0.01 M, Km(D-Glyceraldehyde 3-phosphate) 9e-05 ± 1e-05 M, Km(NAD+) 3.9e-05 ± 6e-06 M
  - H+ + Glycerate 1,3-bisphosphate + NADH => NAD+ + D-Glyceraldehyde 3-phosphate + Phosphate; pH 7.6, 25 °C; Km(NADH) 1.2e-05 ± 2e-06 M, concentration(NADH) 0 to 0.0004 M, concentration(Glycerate 1,3-bisphosphate) 0.001 to 0.002 M, Km(Glycerate 1,3-bisphosphate) 3.4e-05 ± 6e-06 M, Vmax 0.0034 ± 0.0003 katal g^-1
  - NAD+ + Phosphate + D-Glyceraldehyde 3-phosphate => H+ + NADH + Glycerate 1,3-bisphosphate; inhibited by Pentalenolactone; IC50(Pentalenolactone) 2e-06 M, concentration(Phosphate) 0.01 M, concentration(Pentalenolactone) 2e-06 M, concentration(D-Glyceraldehyde 3-phosphate) 0.0008 M, concentration(NAD+) 0.0024 M
Geobacillus stearothermophilus: glyceraldehyde-3-phosphate dehydrogenase (phosphorylating) (EC 1.2.1.12), gap (P00362). Source: Comparative enzymatic properties of GapB-encoded erythrose-4-phosphate dehydrogenase of Escherichia coli and phosphorylating glyceraldehyde-3-phosphate dehydrogenase (PMID 9182530).
  - Phosphate + D-Glyceraldehyde 3-phosphate + NAD+ => Glycerate 1,3-bisphosphate + NADH + H+; rate law Michaelis-Menten; pH 8.9, 25 °C; kcat 76 ± 4 s^-1, Km(D-Glyceraldehyde 3-phosphate) 0.0009 ± 0.0002 M
  - D-Glyceraldehyde 3-phosphate + Phosphate + NAD+ => Glycerate 1,3-bisphosphate + H+ + NADH; rate law Michaelis-Menten; pH 8.9, 25 °C; Km(NAD+) 9e-05 ± 1e-05 M, kcat 76 ± 4 s^-1
  - H+ + NADH + Glycerate 1,3-bisphosphate => NAD+ + D-Glyceraldehyde 3-phosphate + Phosphate; rate law Michaelis-Menten; pH 7, 25 °C; Km(Glycerate 1,3-bisphosphate) 5e-06 M, kcat 65 s^-1
  - H+ + Glycerate 1,3-bisphosphate + NADH => Phosphate + NAD+ + D-Glyceraldehyde 3-phosphate; rate law Michaelis-Menten; pH 7, 25 °C; Km(NADH) 1.1e-05 M, kcat 65 s^-1
Glycine max: glyceraldehyde-3-phosphate dehydrogenase (phosphorylating) (EC 1.2.1.12), GAPDH1 (Q9ZTG0). Source: Kinetic properties of NAD-dependent glyceraldehyde-3-phosphate dehydrogenase from the host fraction of soybean root nodules (PMID 8031116).
  - D-Glyceraldehyde 3-phosphate + NAD+ + Phosphate => H+ + NADH + Glycerate 1,3-bisphosphate; tissue nodule; rate law Ping Pong Bi-Uni Uni-Uni; pH 8.8, 30 °C; concentration(D-Glyceraldehyde 3-phosphate) 7e-05 to 0.0005 M, Km(D-Glyceraldehyde 3-phosphate) 0.00024 ± 2e-05 M, concentration(Phosphate) 0.002 to 0.01 M, concentration(NAD+) 0.0001 to 0.0005 M, Vmax 0.000815 ± 4.167e-05 katal g^-1
  - NAD+ + Phosphate + D-Glyceraldehyde 3-phosphate => H+ + Glycerate 1,3-bisphosphate + NADH; tissue nodule; rate law Ping Pong Bi-Uni Uni-Uni; pH 7.2, 30 °C; Vmax 0.000795 ± 7.167e-05 katal g^-1, concentration(D-Glyceraldehyde 3-phosphate) 7e-05 to 0.0005 M, concentration(NAD+) 0.0001 to 0.0005 M, Km(Phosphate) 0.009 ± 0.0017 M, Ki(NAD+) 0.00032 ± 4e-05 M, Km(D-Glyceraldehyde 3-phosphate) 7.4e-05 ± 1.3e-05 M, concentration(Phosphate) 0.002 to 0.01 M
  - D-Glyceraldehyde 3-phosphate + NAD+ + Phosphate => NADH + Glycerate 1,3-bisphosphate + H+; tissue nodule; rate law Competitive product inhibition; pH 8.8, 30 °C; concentration(D-Glyceraldehyde 3-phosphate) 0.001 M, concentration(NADH) 0 to 0.0001 M, Ki(NADH) 3.6e-05 ± 4e-06 M, concentration(Phosphate) 0.01 M, concentration(NAD+) 0.0001 to 0.0005 M
  - D-Glyceraldehyde 3-phosphate + Phosphate + NAD+ => Glycerate 1,3-bisphosphate + NADH + H+; tissue nodule; rate law Competitive product inhibition; pH 8.8, 30 °C; concentration(NAD+) 0.001 M, concentration(NADH) 0 to 7.5e-05 M, concentration(Phosphate) 0.001 to 0.005 M, concentration(D-Glyceraldehyde 3-phosphate) 0.001 M, Ki(NADH) 7.5e-05 ± 1e-05 M
  - NAD+ + D-Glyceraldehyde 3-phosphate + Phosphate => H+ + NADH + Glycerate 1,3-bisphosphate; tissue nodule; rate law Noncompetitive product inhibition; pH 8.8, 30 °C; Ki(NADH) 8.8e-05 ± 1.7e-05 M, concentration(Phosphate) 0.01 M, concentration(NADH) 0 to 0.0002 M, Ki(NADH) 0.000227 ± 7.2e-05 M, concentration(NAD+) 0.001 M, concentration(D-Glyceraldehyde 3-phosphate) 0.0001 to 0.0005 M
  - D-Glyceraldehyde 3-phosphate + NAD+ + Phosphate => H+ + NADH + Glycerate 1,3-bisphosphate; tissue nodule; inhibited by AMP; rate law Competitive inhibition; pH 8.8, 30 °C; concentration(NAD+) 0.0001 to 0.0005 M, concentration(Phosphate) 0.01 M, concentration(D-Glyceraldehyde 3-phosphate) 0.001 M, Ki(AMP) 0.00095 ± 0.00019 M, concentration(AMP) 0 to 0.0015 M
  - NAD+ + Phosphate + D-Glyceraldehyde 3-phosphate => Glycerate 1,3-bisphosphate + H+ + NADH; tissue nodule; inhibited by AMP; rate law Competitive inhibition; pH 8.8, 30 °C; concentration(D-Glyceraldehyde 3-phosphate) 0.001 M, concentration(Phosphate) 0.0014 to 0.01 M, concentration(NAD+) 0.001 M, concentration(AMP) 0 to 0.002 M, Ki(AMP) 0.00138 ± 9e-05 M
  - D-Glyceraldehyde 3-phosphate + NAD+ + Phosphate => NADH + H+ + Glycerate 1,3-bisphosphate; tissue nodule; inhibited by AMP; rate law Noncompetitive inhibition; pH 8.8, 30 °C; concentration(NAD+) 0.001 M, concentration(AMP) 0 to 0.004 M, Ki(AMP) 0.0059 ± 0.00167 M, concentration(D-Glyceraldehyde 3-phosphate) 7e-05 to 0.0005 M, concentration(Phosphate) 0.01 M, Ki(AMP) 0.00706 ± 0.00145 M
  - NAD+ + Phosphate + D-Glyceraldehyde 3-phosphate => Glycerate 1,3-bisphosphate + H+ + NADH; tissue nodule; inhibited by 2,3-Bisphosphoglycerate; rate law Uncompetitive inhibition; pH 8.8, 30 °C; concentration(Phosphate) 0.01 M, concentration(D-Glyceraldehyde 3-phosphate) 0.001 M, concentration(NAD+) 7e-05 to 0.0005 M, Ki(2,3-Bisphosphoglycerate) 0.00894 ± 0.001 M
  - D-Glyceraldehyde 3-phosphate + NAD+ + Phosphate => H+ + Glycerate 1,3-bisphosphate + NADH; tissue nodule; inhibited by 2,3-Bisphosphoglycerate; rate law Uncompetitive inhibition; pH 8.8, 30 °C; concentration(D-Glyceraldehyde 3-phosphate) 0.001 M, concentration(Phosphate) 0.0014 to 0.01 M, Ki(2,3-Bisphosphoglycerate) 0.00973 ± 0.00071 M, concentration(NAD+) 0.001 M
  - Phosphate + NAD+ + D-Glyceraldehyde 3-phosphate => NADH + Glycerate 1,3-bisphosphate + H+; tissue nodule; inhibited by 2,3-Bisphosphoglycerate; rate law Competitive inhibition; pH 8.8, 30 °C; Ki(2,3-Bisphosphoglycerate) 0.00186 ± 0.00023 M, concentration(D-Glyceraldehyde 3-phosphate) 7e-05 to 0.0005 M, concentration(NAD+) 0.001 M, concentration(Phosphate) 0.01 M
  - NAD+ + Phosphate + D-Glyceraldehyde 3-phosphate => NADH + Glycerate 1,3-bisphosphate + H+; tissue nodule; rate law Competitive product inhibition; pH 7.2, 30 °C; Ki(NADH) 1.7e-05 ± 1e-06 M, concentration(D-Glyceraldehyde 3-phosphate) 0.001 M, concentration(NADH) 0 to 0.0001 M, concentration(NAD+) 0.0001 to 0.0005 M, concentration(Phosphate) 0.01 M
  - NAD+ + Phosphate + D-Glyceraldehyde 3-phosphate => H+ + Glycerate 1,3-bisphosphate + NADH; tissue nodule; rate law Competitive product inhibition; pH 7.2, 30 °C; concentration(D-Glyceraldehyde 3-phosphate) 0.001 M, concentration(Phosphate) 0.001 to 0.005 M, Ki(NADH) 7e-05 ± 6e-06 M, concentration(NADH) 0 to 7.5e-05 M, concentration(NAD+) 0.001 M
  - D-Glyceraldehyde 3-phosphate + Phosphate + NAD+ => H+ + Glycerate 1,3-bisphosphate + NADH; tissue nodule; rate law Noncompetitive product inhibition; pH 7.2, 30 °C; Ki(NADH) 0.000136 ± 2.5e-05 M, concentration(D-Glyceraldehyde 3-phosphate) 0.0001 to 0.0005 M, Ki(NADH) 0.000409 ± 0.00021 M, concentration(NADH) 0 to 0.0002 M, concentration(NAD+) 0.001 M, concentration(Phosphate) 0.01 M
Hippoglossus hippoglossus: glyceraldehyde-3-phosphate dehydrogenase (phosphorylating) (EC 1.2.1.12). Source: Mechanism of 1,3-bisphosphoglycerate transfer from phosphoglycerate kinase to glyceraldehyde-3-phosphate dehydrogenase (PMID 2598932).
  - Glycerate 1,3-bisphosphate + H+ + NADH => Phosphate + NAD+ + D-Glyceraldehyde 3-phosphate; tissue muscle; rate law Michaelis-Menten; pH 7.5, 25 °C; kcat 110 ± 10 s^-1, concentration(Glycerate 1,3-bisphosphate) 8e-06 M, concentration(unknown compound) 5e-07 M, concentration(NAD+) 0.0001 M, concentration(NADH) 0.0001 M, Km(NADH) 1e-05 ± 2e-06 M
Homo sapiens: glyceraldehyde-3-phosphate dehydrogenase (phosphorylating) (EC 1.2.1.12), GAPDH (P04406). Source: The cytosolic and glycosomal glyceraldehyde-3-phosphate dehydrogenase from Trypanosoma brucei. Kinetic properties and comparison with homologous enzymes (PMID 2040304).
  - Phosphate + NAD+ + D-Glyceraldehyde 3-phosphate => H+ + Glycerate 1,3-bisphosphate + NADH; tissue erythrocyte; pH 7.6, 25 °C; concentration(Phosphate) 0.01 M, Km(NAD+) 5e-05 ± 1e-05 M, concentration(NAD+) 0 to 0.002 M, Km(D-Glyceraldehyde 3-phosphate) 7e-05 ± 1e-05 M, concentration(D-Glyceraldehyde 3-phosphate) 0 to 0.00078 M, Vmax 0.00115 ± 8.334e-05 katal g^-1
  - H+ + Glycerate 1,3-bisphosphate + NADH => Phosphate + NAD+ + D-Glyceraldehyde 3-phosphate; tissue erythrocyte; pH 7.6, 25 °C; concentration(Glycerate 1,3-bisphosphate) 0.001 to 0.002 M, concentration(NADH) 0 to 0.0004 M, Vmax 0.0008 ± 0.0001 katal g^-1, Km(NADH) 1e-05 ± 3e-06 M, Km(Glycerate 1,3-bisphosphate) 0.00014 ± 3e-05 M
Homo sapiens: glyceraldehyde-3-phosphate dehydrogenase (phosphorylating) (EC 1.2.1.12), GAPDH (P04406). Source: Isolation and characterization of glyceraldehyde-3-phosphate dehydrogenase from human erythrocyte membranes (PMID 229773).
  - D-Glyceraldehyde 3-phosphate + Phosphate + NAD+ => Glycerate 1,3-bisphosphate + H+ + NADH; tissue erythrocyte; rate law Michaelis-Menten; pH 8.6, 23 °C; concentration(D-Glyceraldehyde 3-phosphate) 0.002 M, concentration(NAD+) 0 to 0.002 M, concentration(Phosphate) 0.05 M, Kd(NAD+) 3e-05 M, Vmax 0.0007167 katal g^-1, Km(NAD+) 3.3e-05 M
  - Phosphate + NAD+ + D-Glyceraldehyde 3-phosphate => Glycerate 1,3-bisphosphate + NADH + H+; tissue erythrocyte; rate law Michaelis-Menten; pH 8.6, 23 °C; Km(D-Glyceraldehyde 3-phosphate) 0.00013 M, concentration(D-Glyceraldehyde 3-phosphate) 0 to 0.002 M, concentration(NAD+) 0.002 M, Vmax 0.0007167 katal g^-1, concentration(Phosphate) 0.05 M
Homo sapiens: glyceraldehyde-3-phosphate dehydrogenase (phosphorylating) (EC 1.2.1.12), GAPDH (P04406). Source: Heterogeneity of glyceraldehyde-3-phosphate dehydrogenase from human brain (PMID 3370218).
  - Phosphate + D-Glyceraldehyde 3-phosphate + NAD+ => H+ + Glycerate 1,3-bisphosphate + NADH; tissue brain; pH 7, 25 °C; concentration(Phosphate) 0.03 M, Km(D-Glyceraldehyde 3-phosphate) 2.2e-06 M, concentration(D-Glyceraldehyde 3-phosphate) 1e-06 to 0.0002 M, concentration(NAD+) 0.0005 M
  - D-Glyceraldehyde 3-phosphate + NAD+ + Phosphate => NADH + Glycerate 1,3-bisphosphate + H+; tissue brain; pH 9, 25 °C; concentration(D-Glyceraldehyde 3-phosphate) 1e-06 to 0.0002 M, concentration(NAD+) 0.0005 M, Km(D-Glyceraldehyde 3-phosphate) 0.000172 M, concentration(Phosphate) 0.01 M
  - D-Glyceraldehyde 3-phosphate + NAD+ + Phosphate => H+ + NADH + Glycerate 1,3-bisphosphate; tissue brain; pH 9, 25 °C; concentration(Phosphate) 0.01 M, Km(D-Glyceraldehyde 3-phosphate) 4.2e-05 M, concentration(D-Glyceraldehyde 3-phosphate) 1e-06 to 0.0002 M, concentration(NAD+) 0.0005 M
  - D-Glyceraldehyde 3-phosphate + Phosphate + NAD+ => Glycerate 1,3-bisphosphate + H+ + NADH; tissue brain; pH 9, 25 °C; concentration(NAD+) 0.0005 M, concentration(Phosphate) 0.01 M, concentration(D-Glyceraldehyde 3-phosphate) 1e-06 to 0.0002 M, Km(D-Glyceraldehyde 3-phosphate) 3.5e-05 M
  - Phosphate + D-Glyceraldehyde 3-phosphate + NAD+ => Glycerate 1,3-bisphosphate + NADH + H+; tissue brain; pH 9, 25 °C; concentration(D-Glyceraldehyde 3-phosphate) 1e-06 to 0.0002 M, concentration(NAD+) 0.0005 M, concentration(Phosphate) 0.01 M, Km(D-Glyceraldehyde 3-phosphate) 3.2e-05 M
  - D-Glyceraldehyde 3-phosphate + NAD+ + Phosphate => Glycerate 1,3-bisphosphate + NADH + H+; tissue brain; pH 9, 25 °C; concentration(Phosphate) 0.01 M, concentration(D-Glyceraldehyde 3-phosphate) 0.0001 M, Km(NAD+) 2e-05 M, concentration(NAD+) 1e-06 to 0.0005 M
  - NAD+ + D-Glyceraldehyde 3-phosphate + Phosphate => NADH + Glycerate 1,3-bisphosphate + H+; tissue brain; pH 9, 25 °C; concentration(NAD+) 1e-06 to 0.0005 M, concentration(D-Glyceraldehyde 3-phosphate) 0.0001 M, concentration(Phosphate) 0.01 M, Km(NAD+) 1e-05 M
  - D-Glyceraldehyde 3-phosphate + NAD+ + Phosphate => H+ + NADH + Glycerate 1,3-bisphosphate; tissue brain; pH 9, 25 °C; Km(NAD+) 2.7e-05 M, concentration(Phosphate) 0.01 M, concentration(NAD+) 1e-06 to 0.0005 M, concentration(D-Glyceraldehyde 3-phosphate) 0.0001 M
  - NAD+ + D-Glyceraldehyde 3-phosphate + Phosphate => NADH + H+ + Glycerate 1,3-bisphosphate; tissue brain; pH 9, 25 °C; concentration(NAD+) 1e-06 to 0.0005 M, concentration(D-Glyceraldehyde 3-phosphate) 0.0001 M, Km(NAD+) 0.000143 M, concentration(Phosphate) 0.01 M
  - H+ + NADH + Glycerate 1,3-bisphosphate => Phosphate + NAD+ + D-Glyceraldehyde 3-phosphate; tissue brain; pH 7, 25 °C; concentration(NADH) 0.00016 M, Km(Glycerate 1,3-bisphosphate) 1e-05 M, concentration(Glycerate 1,3-bisphosphate) 1e-06 to 0.0001 M, concentration(Phosphate) 0.03 M
  - H+ + NADH + Glycerate 1,3-bisphosphate => D-Glyceraldehyde 3-phosphate + Phosphate + NAD+; tissue brain; pH 7, 25 °C; concentration(Phosphate) 0.03 M, Km(Glycerate 1,3-bisphosphate) 1.2e-05 M, concentration(NADH) 0.00016 M, concentration(Glycerate 1,3-bisphosphate) 1e-06 to 0.0001 M
  - Glycerate 1,3-bisphosphate + NADH + H+ => NAD+ + Phosphate + D-Glyceraldehyde 3-phosphate; tissue brain; pH 7, 25 °C; concentration(Glycerate 1,3-bisphosphate) 1e-06 to 0.0001 M, concentration(NADH) 0.00016 M, concentration(Phosphate) 0.03 M, Km(Glycerate 1,3-bisphosphate) 1.8e-05 M
Jaculus orientalis: glyceraldehyde-3-phosphate dehydrogenase (phosphorylating) (EC 1.2.1.12).
  - NAD+ + D-Glyceraldehyde 3-phosphate + Phosphate => NADH + Glycerate 1,3-bisphosphate + H+; rate law Michaelis-Menten; pH 8.9, 25 °C; concentration(NAD+) 0.001 M, concentration(unknown compound) 0.01 mg/ml, Km(NAD+) 0.00016 M, concentration(D-Glyceraldehyde 3-phosphate) 0.001 M, Vmax 5.05e-08 mol/s
Jaculus orientalis: glyceraldehyde-3-phosphate dehydrogenase (phosphorylating) (EC 1.2.1.12), P80534. Source: Characterization of muscle glyceraldehyde-3-phosphate dehydrogenase isoforms from euthermic and induced hibernating Jaculus orientalis (PMID 7873559).
  - NAD+ + Phosphate + D-Glyceraldehyde 3-phosphate => Glycerate 1,3-bisphosphate + H+ + NADH; tissue skeletal muscle; rate law Michaelis-Menten; pH 8.9, 25 °C; Vmax 1.852e-07 mol/s, concentration(NAD+) 0.001 M, Km(D-Glyceraldehyde 3-phosphate) 0.000101 M, concentration(unknown compound) 0.01 mg/ml, concentration(D-Glyceraldehyde 3-phosphate) 0.001 M
  - D-Glyceraldehyde 3-phosphate + NAD+ + Phosphate => H+ + Glycerate 1,3-bisphosphate + NADH; tissue skeletal muscle; rate law Michaelis-Menten; pH 8.9, 25 °C; concentration(D-Glyceraldehyde 3-phosphate) 0.001 M, concentration(unknown compound) 0.01 mg/ml, Vmax 1.897e-07 mol/s, Km(NAD+) 6.9e-05 M, concentration(NAD+) 0.001 M
  - Phosphate + D-Glyceraldehyde 3-phosphate + NAD+ => NADH + H+ + Glycerate 1,3-bisphosphate; tissue skeletal muscle; rate law Michaelis-Menten; pH 8.9, 25 °C; concentration(D-Glyceraldehyde 3-phosphate) 0.001 M, Vmax 4.75e-08 mol/s, concentration(NAD+) 0.001 M, concentration(unknown compound) 0.01 mg/ml, Km(D-Glyceraldehyde 3-phosphate) 0.00016 M
  - Phosphate + D-Glyceraldehyde 3-phosphate + NAD+ => Glycerate 1,3-bisphosphate + NADH + H+; tissue skeletal muscle; rate law Michaelis-Menten; pH 8.9, 25 °C; concentration(NAD+) 0.001 M, concentration(unknown compound) 0.01 mg/ml, concentration(D-Glyceraldehyde 3-phosphate) 0.001 M, Vmax 1.172e-07 mol/s, Km(D-Glyceraldehyde 3-phosphate) 0.000502 M
  - D-Glyceraldehyde 3-phosphate + Phosphate + NAD+ => Glycerate 1,3-bisphosphate + H+ + NADH; tissue skeletal muscle; rate law Michaelis-Menten; pH 8.9, 25 °C; concentration(NAD+) 0.001 M, concentration(unknown compound) 0.01 mg/ml, Vmax 1.185e-07 mol/s, concentration(D-Glyceraldehyde 3-phosphate) 0.001 M, Km(NAD+) 0.000161 M
  - D-Glyceraldehyde 3-phosphate + NAD+ + Phosphate => H+ + Glycerate 1,3-bisphosphate + NADH; tissue skeletal muscle; rate law Michaelis-Menten; pH 8.9, 25 °C; concentration(unknown compound) 0.01 mg/ml, concentration(D-Glyceraldehyde 3-phosphate) 0.001 M, Km(D-Glyceraldehyde 3-phosphate) 0.00025 M, Vmax 1.425e-07 mol/s, concentration(NAD+) 0.001 M
  - D-Glyceraldehyde 3-phosphate + Phosphate + NAD+ => H+ + Glycerate 1,3-bisphosphate + NADH; tissue skeletal muscle; rate law Michaelis-Menten; pH 8.9, 25 °C; Km(NAD+) 5e-05 M, concentration(NAD+) 0.001 M, concentration(D-Glyceraldehyde 3-phosphate) 0.001 M, concentration(unknown compound) 0.01 mg/ml, Vmax 1.417e-07 mol/s